MNXR121460: reaction in the MetaNetX namespace

Reaction: chromopyrrolate + H(+) + NH4(+) = indole-3-pyruvate imine dimer
Mass and charge balanced.
Compounds:
- chromopyrrolate (MNXM10963; chebi:133898), C22H13N3O4, charge -2, SMILES O=C([O-])C1=C(C2=CNC3=C2C=CC=C3)C(C2=CNC3=C2C=CC=C3)=C(C(=O)[O-])N1
- H(+) (MNXM1; mnx:PROTON), H, charge 1, SMILES [H+]
- NH4(+) (MNXM729302; chebi:28938), H4N, charge 1, SMILES [H][N+]([H])([H])[H]
- indole-3-pyruvate imine dimer (MNXM1100949; chebi:133928), C22H18N4O4, charge 0, SMILES [NH2+]=C(C(=O)[O-])C(C1=CNC2=CC=CC=C21)C(C(=[NH2+])C(=O)[O-])C1=CNC2=C1C=CC=C2

The same reaction in each source database:
- MetaCyc RXN-18168: N-[2-(carboxylatoamino)-1,2-bis(1H-indol-3-yl)ethyl]carbamate + H+ <=> chromopyrrolate + ammonium
- ModelSEED rxn41038: N-[2-(carboxylatoamino)-1,2-bis(1H-indol-3-yl)ethyl]carbamate = NH3 + H+ + chromopyrrolate
